plasma kallikrein
KEGG ortholog K01324
Symbol: KLKB1
EC: 3.4.21.34

[Pathways]
* Complement and coagulation cascades (map04610)

[Diseases]
* Fletcher factor deficiency (H01078)

[Functional classification]
* KEGG Orthology (KO) > Brite Hierarchies > Protein families: metabolism > Peptidases and inhibitors
* Enzymes > 3. Hydrolases > 3.4  Acting on peptide bonds (peptidases) > 3.4.21  Serine endopeptidases > 3.4.21.34  plasma kallikrein
* Peptidases and inhibitors > Serine peptidases > Family S1: chymotrypsin family

[Genes in model organisms]
* Homo sapiens (human): KLKB1
* Mus musculus (house mouse): Klkb1
* Rattus norvegicus (rat): Klkb1

[References]
* Marques PI et al. Birth-and-death of KLK3 and KLK2 in primates: evolution driven by reproductive biology. Genome Biol Evol 4:1331-8 (2012) doi:10.1093/gbe/evs111
* Yu H et al. Genomic structure of the human plasma prekallikrein gene, identification of allelic variants, and analysis in end-stage renal disease. Genomics 69:225-34 (2000) doi:10.1006/geno.2000.6330
